A compound

## Properties
Formula: C19H21NO4
Exact mass: 327.1471
Mol weight: 327.3743

## Reactions
(S)-Reticuline <=> this compound (R08460)

## Pathways
Isoquinoline alkaloid biosynthesis (map00950)
Biosynthesis of alkaloids derived from shikimate pathway (map01063)

## Classification
Phytochemical compounds > Alkaloids > Alkaloids derived from tyrosine > Isoquinoline alkaloids

This compound is (S)-Isoboldine.
KEGG compound C09541
Also called: (+)-Isoboldine; Isoboldine; 2,10-Dimethoxy-6aalpha-aporphine-1,9-diol

## Cross-references
CAS: 3019-51-0
PubChem: 11732
ChEBI: 5986
KNApSAcK: C00001869
3DMET: B03063
NIKKAJI: J14.552A
